Olfr1357 (MGI:MGI:3031191)
GO-CAM causal activity model. Organism: Mus musculus.

Annotated activities:
- Or1i2 acts causally upstream of or within sensory perception of smell [sequence alignment: PMID 14611657]
- Or1i2 acts causally upstream of or within G protein-coupled receptor signaling pathway [sequence alignment: PMID 14611657]
- Or1i2 has olfactory receptor activity [sequence alignment: PMID 14611657]
Other statements:
- Or1i2 (located in membrane) [sequence alignment: PMID 14611657]